MNXR96353: Butyrate mitochondrial transport via proton symport, reversible

Reaction: PMF (MNXM01) [side 1] + butanoate (MNXM458) [side 1] = PMF (MNXM01) [side 2] + butanoate (MNXM458) [side 2]
Mass and charge balanced. Transport between compartments.
Compounds:
- PMF (MNXM01; mnx:PMF), H, charge 1, SMILES [H+]
- butanoate (MNXM458; chebi:17968), C4H7O2, charge -1, SMILES CCCC(=O)[O-]

The same reaction in each source database:
- BiGG BUTt2m (Butyrate mitochondrial transport via proton symport, reversible): H+ [mitochondrion] + Butyrate (n-C4:0) [mitochondrion] = Butyrate (n-C4:0) [cytosol] + H+ [cytosol]
- BiGG BUTt2r (Butyrate transport via proton symport, reversible): Butyrate (n-C4:0) [cytosol] + H+ [cytosol] = Butyrate (n-C4:0) [extracellular] + H+ [extracellular]
- BiGG BUTt2rpp (Butyrate transport via proton symport, reversible (periplasm)): Butyrate (n-C4:0) [cytosol] + H+ [cytosol] = Butyrate (n-C4:0) [periplasm] + H+ [periplasm]
- ModelSEED rxn05683 (Butyrate transport via proton symport, reversible; BUTt2r; butanoate transport in via proton symport): H+ [outside] + Butyrate [outside] = H+ [inside] + Butyrate [inside]
- ModelSEED rxn08183 (Butyrate transport via proton symport, reversible (periplasm); BUTt2rpp; Butyrate transport via proton symport, reversible; butanoate transport in via proton symport): H+ [outside] + Butyrate [outside] = H+ [inside] + Butyrate [inside]
- VMH BUTt2: h [extracellular] + Butyrate [extracellular] => h [cytosol] + Butyrate [cytosol]
- VMH BUTt2m: h [cytosol] + Butyrate [cytosol] => h [mitochondrion] + Butyrate [mitochondrion]
- VMH BUTt2pp: h [periplasm] + Butyrate [periplasm] => h [cytosol] + Butyrate [cytosol]
- VMH BUTt2r: h [extracellular] + Butyrate [extracellular] => h [cytosol] + Butyrate [cytosol]
- VMH BUTt2rpp: h [periplasm] + Butyrate [periplasm] => h [cytosol] + Butyrate [cytosol]
